NFXL1: innate immunity interactions
Curated in InnateDB. Organism: Homo sapiens.

RNF2 (RING1B) physically associates with NFXL1 (physical association). anti bait coimmunoprecipitation, epithelial cell, prostate gland, PMID 24457600